Increase, Protein oxidation leads to Increase, Endoplasmic reticulum stress
Key event relationship 3838, AOP-Wiki
Upstream event: Increase, Protein oxidation
Downstream event: Increase, Endoplasmic reticulum stress

Part of:
- ROS formation leading to growth inhibition modulated by the Keap1–Nrf2 antioxidant response (AOP 647)